Geraniol <=> Actinidine
KEGG reaction R08502

Equation:
Geraniol <=> Actinidine

Compounds:
- Geraniol (C01500, C10H18O)
- Actinidine (C09910, C10H13N)

Substrate-product pairs:
- Geraniol / Actinidine (RC02190)

Pathways:
- Biosynthesis of secondary metabolites (map01110)

Comment:
- multi-step reaction
- incomplete reaction
